Curated chemical-gene interactions, Comparative Toxicogenomics Database
Organism: Macaca

Interactions in context:
- the compound inhibits the reaction [Isoflurophate inhibits the reaction [BCHE protein results in increased hydrolysis of Butyrylthiocholine]] (PMID 32278739)

Compound: pralidoxime (MeSH C028797)
